EC 3.5.1.2: glutaminase (BRENDA) (part 7 of 10)
Reaction: L-glutamine + H2O = L-glutamate + NH3

Source tissue:
- GLS2 expression is lost or greatly decreased in hepatocellular carcinomas and the overexpression of GLS2 greatly reduces tumor cell colony formation; Homo sapiens [Hu 2010]
- KGA and GAC are enhanced in cancer, but only GAC is found in mitochondria; Homo sapiens [Cassago 2012]
- isozyme expression patterns; Rattus norvegicus [Marquez 2006]
- isozyme tissue distribution, co-expression of glutaminase K and L isoenzymes in human tumour cells, overview; Homo sapiens [Perez-Gomez 2005]
- isozyme tissue distribution, overview, isozyme K-PAG is located in kidney, brain, and villus enterocyte, while isozyme L-PAG is restricted to the liver; Homo sapiens [Romero-Gomez 2005]
- isozyme tissue-specific expression patterns, the enzyme is overexpressed in a variety of tumours and malignancies, overview; Homo sapiens [Marquez 2006]
- optimal enzyme production at pH 9.0 and 27°C after 96 h on glucose and malt extract as carbon and nitrogen sources; Streptomyces rimosus [Sivakumar 2006]
- strain NYW-81, Koji medium, effects of carbon and nitrogen sources for cell growth on the production of enzyme, overview; Stenotrophomonas maltophilia [Wakayama 2005]
- A-549 cell; Homo sapiens [Lee 2014]
- A-549 cell (kidney-type glutaminase GLS1); Homo sapiens [Cassago 2012]
- astrocyte (isozymes LGA and KGA); Homo sapiens [Marquez 2006]
- astrocyte (phosphate-activated isozyme); Homo sapiens [Romero-Gomez 2005]
- blood cell (of medullar blood of acute lymphoblastic leukaemia patients); Homo sapiens [Perez-Gomez 2005]
- brain; Rattus norvegicus, Sus scrofa, Homo sapiens [Kvamme 1985, Haser 1985, Kvamme 1979, Olalla 2001, Kenny 2003, Bak 2008, Roberg 2010]
- brain (activity is enhanced following portacaval anastomosis); Rattus norvegicus [Romero-Gomez 2006]
- brain (expression of both isozymes, the isozyme KGA/LGA ratio is very high in brain); Rattus norvegicus [Baglietto-Vargas 2004]
- brain (isozyme KGA); Homo sapiens [Buschdorf 2006]
- brain (isozymes LGA and KGA); Rattus norvegicus [Marquez 2006]
- brain (isozymes LGA and KGA, mainly astrocytes, cerebral cortex, and neurons); Homo sapiens [Marquez 2006]
- brain (of newborn mice, and adult brain cortex and stem, GLS1); Mus musculus [Masson 2006]
- brain (phosphate-activated isozyme, isozyme K-PAG); Homo sapiens [Romero-Gomez 2005]
- breast cancer cell; Homo sapiens, Rattus norvegicus [Marquez 2006, Kaufmann 2008]
- Caco-2 cell; Homo sapiens [Ampuero 2012]
- CB33 cell (lymphoblastoid cell); Homo sapiens [Gao 2009]
- central nervous system (GLS1); Mus musculus [Masson 2006]
- cerebral cortex (isozymes LGA and KGA); Homo sapiens [Marquez 2006]
- colonic cancer cell (splicing variant isozyme GAC); Homo sapiens [Marquez 2006]
- commercial preparation; Escherichia coli [Prokop 2009, Qiao 2019]
- culture condition (optimizing concentration of sucrose, yeast extract, glutamine, and sodium chloride for L-glutaminase production by response surface methodology); Zygosaccharomyces rouxii [Iyer 2008]
- culture medium; Rhizobium etli, Sporosarcina pasteurii, Bacillus subtilis [Huerta-Saquero 2004, Klein 2002, Bauer 2004]
- culture supernatant; Micrococcus luteus [Chantawannakul 2003]
- Detroit-551 cell; Homo sapiens [Lee 2014]
- diaphragm; Rattus norvegicus [Swierczynski 1993]
- DU-145 cell (kidney-type glutaminase GLS1); Homo sapiens [Cassago 2012]
- duodenum (phosphate-activated isozyme, mucosa); Homo sapiens [Romero-Gomez 2004, Romero-Gomez 2005]
- Ehrlich ascites carcinoma cell; Mus musculus [Campos 1998, Segura 1995]
- enterocyte (phosphate-activated isozyme); Homo sapiens [Romero-Gomez 2004]
- gastrointestinal tract (phosphate-activated isozyme); Homo sapiens [Romero-Gomez 2005]
- gut (phosphate-activated isozyme); Homo sapiens [Romero-Gomez 2005]
- HCC-827 cell; Homo sapiens [Xie 2016]
- heart; Rattus norvegicus [Ardawi 1984, Nelson 1992, Swierczynski 1993]
- heart (GLS1); Mus musculus [Masson 2006]
- Hep-G2 cell; Homo sapiens [Kita 2009, Lee 2014]
- Hep-G2 cell (hepatoblastoma cell line); Homo sapiens [Perez-Gomez 2005]
- HIT-T15 cell; Rattus norvegicus [Michalik 1992]
- intestine (activity is enhanced following portacaval anastomosis); Rattus norvegicus [Romero-Gomez 2006]
- jejunal mucosa; Rattus norvegicus [Kaufmann 2008]
- kidney; Rattus norvegicus, Sus scrofa, Canis lupus familiaris, Homo sapiens [Kvamme 1985, Haser 1985, Ardawi 1984, Morehouse 1981, Kvamme 1979, Roberts 1960, Shapiro 1991, Shukla 2012, Thangavelu 2014]
- kidney (GLS1); Mus musculus [Masson 2006]
- kidney (activity is enhanced following portacaval anastomosis); Rattus norvegicus [Romero-Gomez 2006]
- kidney (isozyme K-PAG); Homo sapiens [Romero-Gomez 2005]
- kidney (isozyme KGA); Homo sapiens [Marquez 2006]
- kidney (isozyme KGA and splicing variant isozyme GAC); Rattus norvegicus [Marquez 2006]
- kidney (kidney-type glutaminase GLS1 and glutaminase C); Homo sapiens [Cassago 2012]
- kidney (kidney-type glutaminase isoform KGA); Homo sapiens [Thangavelu 2012]
- kidney (kidney-type isozyme, KGA); Rattus norvegicus [Baglietto-Vargas 2004]
- KU812F cell (myeloid cell line); Homo sapiens [Perez-Gomez 2005]
- Langerhans cell; Rattus norvegicus [Baglietto-Vargas 2004]
- liver; Rattus norvegicus, Homo sapiens, Sceloporus undulatus, Mus musculus [Heini 1987, Patel 1984, Snodgrass 1984, Ardawi 1984, McGivan 1980, Kovacevic 1979, Newcomb 1998, Watford 2005, Thomas 2013]
- liver (expression of both isozymes, but mainly of the liver-type isozyme, LGA, the isozyme KGA/LGA ratio is very low in liver); Rattus norvegicus [Baglietto-Vargas 2004]
- liver (isozyme LGA is specific for liver, and isozyme KGA is expressed in fetal liver); Rattus norvegicus [Marquez 2006]
- liver (isozymes LGA and KGA); Homo sapiens [Marquez 2006]
- liver (liver-type glutaminase GLS2); Homo sapiens [Cassago 2012]
- liver (moderate enzyme activity); Gallus gallus, Columba livia [Watford 2005]
- liver (neonatal liver, all GLS1 activity is caused by GLS1, which is downregulated during development, and supplanted by the liver-specific glutaminase type 2, GLS2, in adulthood); Mus musculus [Masson 2006]
- liver (phosphate-activated isozyme, isozyme L-PAG); Homo sapiens [Romero-Gomez 2004, Romero-Gomez 2005]
- lymphocyte (isozyme KGA); Rattus norvegicus [Marquez 2006]
- macrophage; Homo sapiens [Erdmann 2007, Tian 2008, Erdmann 2009]
- MCF-7 cell; Homo sapiens [Lee 2014]
- MCF-7 cell (breast cancer cell line); Homo sapiens [Perez-Gomez 2005]
- MDA-MB-231 cell (kidney-type glutaminase GLS1); Homo sapiens [Cassago 2012]
- mesenteric lymph node; Rattus norvegicus [Ardawi 1984]
- microglia; Mus sp. [Pais 2008]
- mucosa (duodenal); Homo sapiens [Romero-Gomez 2005]
- NCI-H460 cell; Homo sapiens [Lee 2014]
- neuron (isozyme KGA); Homo sapiens [Buschdorf 2006]
- neuron (isozymes LGA and KGA); Homo sapiens [Marquez 2006]
- neuron (of lateral reticular nucleus. Glutaminase enrichment is synergistically coupled with glutamatergic innervation to supplement the glutamate pool for GABA synthesis and for metabolic utilization (via the GABA shunt/tricarboxylic acid cycle)); Felis catus [Fisher 2007]
- neutrophil (human polymorphonuclear neutrophil); Homo sapiens [Castell 2004]
- neutrophil (isozyme LGA is secreted from the plasma membrane); Homo sapiens [Marquez 2006]
- P493-6 cell; Homo sapiens [Gao 2009]
- pancreas; Rattus norvegicus [Michalik 1992]
- pancreas (expression of both isozymes, the kidney-type, KGA, and the liver-type, LGA, with a complementary cellular pattern of expression, KGA is mainly present in alpha-cells, LGA is very abundant in beta-cells); Rattus norvegicus [Baglietto-Vargas 2004]
- pancreas (isozymes LGA and KGA); Rattus norvegicus [Marquez 2006]
- pancreatic islet; Rattus norvegicus [Michalik 1992, Baglietto-Vargas 2004]
- pancreatic islet (all the glutaminase activity detected in pancreatic islets is attributed to kidney-type glutaminase and is confined to the mantle of the islet); Rattus norvegicus [Montero 2007]
- pancreatic islet (glutaminase activity is confined to the mantle); Rattus norvegicus [Montero 2007]
- PC-3 cell; Homo sapiens [Gao 2009]
- PC-3 cell (kidney-type glutaminase GLS1); Homo sapiens [Cassago 2012]
- S-180 cell; Mus musculus [Maity 1999]
- seedling; Triticale sp. [Sidel'nikova 2001]
- SF-268 cell; Homo sapiens [Lee 2014]
- SH-SY5Y cell (neuroblastoma cells, N-PAG, the proliferation state of the cells influence the specific activity. It is maximal at the start of the exponential phase of growth and is gradually reduced to a lower but significant level when the cell culture ceases to divide); Homo sapiens [Roberg 2010]
- SK-BR-3 cell (kidney-type glutaminase GLS1); Homo sapiens [Cassago 2012]
- skeletal muscle; Homo sapiens, Rattus norvegicus [Swierczynski 1993]
- skeletal muscle (high activity in breast muscle, low activity in leg muscle); Gallus gallus [Watford 2005]
- skeletal muscle (leg muscle); Sceloporus undulatus [Watford 2005]
- skeletal muscle (moderate activity in breast muscle, very low activity in leg muscle); Columba livia [Watford 2005]
- small intestine (isozyme KGA); Rattus norvegicus [Marquez 2006]
- small intestine (isozymes LGA and KGA); Homo sapiens [Marquez 2006]
- small intestine (phosphate-activated isozyme); Homo sapiens [Romero-Gomez 2004, Romero-Gomez 2005]
- small intestine (preferentially localized to the surface epithelium of the small inestine, some activity is also found in cells of the lamina propria); Rattus norvegicus [Shenoy 1996]
- spinal cord (low expression level of isozymes LGA and KGA); Homo sapiens [Marquez 2006]
- spleen; Rattus norvegicus [Ardawi 1984]
- thymus; Rattus norvegicus [Ardawi 1984]
- villus (isozyme K-PAG); Homo sapiens [Romero-Gomez 2005]
- WI-38 cell; Homo sapiens [Lee 2014]
- ZR-75-1 cell (breast cancer cell line); Homo sapiens [Perez-Gomez 2005]

Post-translational modification:
- in mitochondria, the first 16 amino acids are removed; Rattus norvegicus [Kenny 2003]
- glycoprotein; Aspergillus sojae [Ito 2013]
- glycoprotein (recombinant enzyme); Papiliotrema flavescens [Ito 2011]
- no modification; Micrococcus luteus, Triticale sp., Rhizobium etli, Homo sapiens, Sporosarcina pasteurii, Bacillus subtilis [Chantawannakul 2003, Sidel'nikova 2001, Huerta-Saquero 2004, Olalla 2001, Klein 2002, Castell 2004, Bauer 2004]
- phosphoprotein (phosphorylation-dependent regulation of kidney-type glutaminase); Homo sapiens [Thangavelu 2012]

Variants:
- construction of GLS1-knockout mice using W9.5 embryonic stem ES cells and C57BL6/J blastocysts, mice lacking brain/kidney phosphate-activated glutaminase have impaired glutamatergic synaptic transmission, altered breathing, disorganized goal-directed behavior and die shortly after birth, the amplitude of inspirations is decreased in vivo, chemosensitivity to CO2 is severely altered, and the frequency of pacemaker activity recorded in the respiratory generator in the in vitro isolated pre-Boetzinger complex, a glutamatergic brainstem network, is increased, phenotypic characterization of GLS1 neonate mutant mice, overview; Mus musculus [Masson 2006]
- A47Q (site-directed mutagenesis, structure analysis, mutant crystal foms A47Q-1 and A47Q-2 at pH 6.7 and pH 8.6, respectively, overview); Chryseobacterium proteolyticum [Hashizume 2011]
- D520K (the mutant of isoform KGA is 0.14fold more sensitive against inhibitor AV-1 compared to the wild type enzyme); Homo sapiens [Lee 2014]
- E160D (inactive mutant enzyme); Micrococcus luteus [Yano 2006]
- E160D (mutant enzyme with largely decreased catalytic activity, kcat/Km is 1167fold lower than wild-type value); Micrococcus luteus [Yano 2006]
- E599A (site-directed mutagenesis); Homo sapiens [Marquez 2006]
- F318Y/F322S (the mutant of isoform KGA is 1.1fold less sensitive against inhibitor AV-1 and more than 1250fold less sensitive against BPTES compared to the wild type enzyme); Homo sapiens [Lee 2014]
- F322S/F318Y (site-directed mutagenesis, mutant of GLS1 splice variant GAC, the mutant is not inhibited by bis-2-(5-phenylacetimido-1,2,4,thiadiazol-2-yl)ethyl sulfide in comtrast to the wild-type enzyme); Homo sapiens [DeLaBarre 2011]
- F327S (the gain-of-function GAC mutant shows a Km as low as 8.2 mM, even in the absence of phosphate and at only 5 nM protein concentration); Homo sapiens [Cassago 2012]
- G261A (54,7% wild-type activity, Km: 23.7 mM); Escherichia coli [Brown 2008]
- H519Q (the mutant of isoform KGA is 0.79fold more sensitive against inhibitor AV-1 compared to the wild type enzyme); Homo sapiens [Lee 2014]
- H519Q/D520K (the mutant of isoform KGA is 0.11fold more sensitive against inhibitor AV-1 compared to the wild type enzyme); Homo sapiens [Lee 2014]
- K289A (the mutant shows about 10% activity compared to the wild type enzyme); Homo sapiens [Thangavelu 2014]
- K453D (the mutant of isoform GAB is 14.9fold less sensitive against inhibitor AV-1 compared to the wild type enzyme); Homo sapiens [Lee 2014]
- K67E (inactive mutant enzyme); Micrococcus luteus [Yano 2006]
- K67E (site-directed mutagenesis, catalytic residue mutant, inactiv); Micrococcus luteus [Yoshimune 2006]
- L126G (site-directed mutagenesis, the mutant shows constitutive activity unlike the wild-type enzyme and does not require presence of TrpE); Thermotoga maritima [List 2012]
- L126G/V127Y/T129Y/Y131V (site-directed mutagenesis, the mutant shows constitutive activity unlike the wild-type enzyme and does not require presence of TrpE); Thermotoga maritima [List 2012]
- L321A/F322A/L323 (site-directed mutagenesis); Homo sapiens [Thangavelu 2012]
- M121C (about 2.5fold reduced activtiy); Helicobacter pylori [Maggi 2015]
- M121C/T169M (mutant has a preserved efficiency vs L-asparagine but is completely unable to carry out L-glutamine hydrolysis. The mutant does not exert any cytotoxic effect on HL-60 cells); Helicobacter pylori [Maggi 2015]
- M601A (site-directed mutagenesis); Homo sapiens [Marquez 2006]
- Q162A (wild-type level of activity); Escherichia coli [Brown 2008]
- Q452H (the mutant of isoform GAB is 4.7fold less sensitive against inhibitor AV-1 compared to the wild type enzyme); Homo sapiens [Lee 2014]
- Q452H/K453D (the mutant of isoform GAB is 18.4fold less sensitive against inhibitor AV-1 compared to the wild type enzyme); Homo sapiens [Lee 2014]
- Q63E (mutant displays similar catalytic efficiency versus asparagine and halved glutaminase efficiency with respect to the wild type enzyme, is able to exert a cytotoxic effect comparable to, or higher than, the one of the wild type enzyme); Helicobacter pylori [Maggi 2015]
- S260A (16.5% of wild-type activity); Escherichia coli [Brown 2008]
- S286A (the mutant shows about 10% activity compared to the wild type enzyme); Homo sapiens [Thangavelu 2014]
- S600A (site-directed mutagenesis); Homo sapiens [Marquez 2006]
- S64A (inactive mutant enzyme); Micrococcus luteus [Yano 2006]
- S64A (site-directed mutagenesis, catalytic residue mutant, inactiv); Micrococcus luteus [Yoshimune 2006]
- S66A (very low activity); Escherichia coli [Brown 2008]
- T129Y (site-directed mutagenesis, the mutant shows constitutive activity unlike the wild-type enzyme and does not require presence of TrpE); Thermotoga maritima [List 2012]
- T169M (about 4fold reduced catalytic activity); Helicobacter pylori [Maggi 2015]
- T16D (replacement of catalytic threonine, depletes the enzyme of its catalytic activities with L-asparagine and L-glutamine); Helicobacter pylori [Maggi 2015]
- T95D (replacement of catalytic threonine, depletes the enzyme of its catalytic activities with L-asparagine and L-glutamine); Helicobacter pylori [Maggi 2015]
- V127Y (site-directed mutagenesis, the mutant shows no constitutive activity like the wild-type enzyme and requires presence of TrpE); Thermotoga maritima [List 2012]
- V602A (site-directed mutagenesis); Homo sapiens [Marquez 2006]
- Y131V (site-directed mutagenesis, the mutant shows no constitutive activity like the wild-type enzyme and requires presence of TrpE); Thermotoga maritima [List 2012]
- Y191F (kcat/Km is 39fold lower than wild-type value); Micrococcus luteus [Yano 2006]
- Y191T (kcat/Km is 67742fold lower than wild-type value); Micrococcus luteus [Yano 2006]
- Y249A (the mutant shows about 10% activity compared to the wild type enzyme); Homo sapiens [Thangavelu 2014]
- Y29A (32.5% of wild-type activity); Escherichia coli [Brown 2008]
- Y394L (site-directed mutagenesis, mutant of GLS1 splice variant GAC, the mutant is not inhibited by bis-2-(5-phenylacetimido-1,2,4,thiadiazol-2-yl)ethyl sulfide in comtrast to the wild-type enzyme); Homo sapiens [DeLaBarre 2011]
- Y394L (the mutant of isoform KGA is 0.67fold more sensitive against inhibitor AV-1 and more than 1250fold less sensitive against BPTES compared to the wild type enzyme); Homo sapiens [Lee 2014]
- Y466A (the mutant shows about 18% activity compared to the wild type enzyme); Homo sapiens [Thangavelu 2014]

References:
[Heini 1987] Heini, H.G.; Gebhardt, R.; Brecht, A.; Mecke, D. Purification and characterization of rat liver glutaminase (1987), Eur. J. Biochem., 162, 541-546.
[Kvamme 1985] Kvamme, E.; Torgner, I.A.A.; Svenneby, G. Glutaminase from mammalian tissues (1985), Methods Enzymol., 113, 241-256.
[Haser 1985] Haser, W.G.; Shaphiro, R.A.; Curthoys, N.P. Comparison of the phosphate-dependent glutaminase obtained from rat brain and kidney (1985), Biochem. J., 229, 399-408.
[Patel 1984] Patel, M.; McGivan, J.D. Partial purification and properties of rat liver glutaminase (1984), Biochem. J., 220, 583-590.
[Snodgrass 1984] Snodgrass, P.J.; Lund, P. Allosteric properties of phosphate-activated glutaminase of human liver mitochondria (1984), Biochim. Biophys. Acta, 798, 21-27.
[Ardawi 1984] Ardawi, M.S.M.; Newsholme, E.A. Intracellular localization and properties of phosphate-dependent glutaminase in rat mesenteric lymph nodes (1984), Biochem. J., 217, 289-296.
[Morehouse 1981] Morehouse, R.F.; Curthoys, N.P. Properties of rat renal phosphate-dependent glutaminase coupled to Sepharose. Evidence that dimerization is essential for activation (1981), Biochem. J., 193, 709-716.
[McGivan 1980] McGivan, J.D.; Lacey, J.H.; Joseph, S.K. Localization and some properties of phosphate-dependent glutaminase in disrupted liver mitochondria (1980), Biochem. J., 192, 537-542.
[Kvamme 1979] Kvamme, E.; Olsen, B.E. Evidence for two species of mammalian phosphate-activated glutaminase having different regulatory properties (1979), FEBS Lett., 107, 33-36.
[Kovacevic 1979] Kovacevic, Z.; Breberina, M.; Pavlovic, M.; Bajin, K. Molecular form and kinetic properties of phosphate-dependent glutaminase in the mitochondria isolated from the kidneys of normal and acidotic rats (1979), Biochim. Biophys. Acta, 567, 216-224.
[Roberts 1960] Roberts, E. Glutaminase (1960), The Enzymes, 2nd Ed (Boyer, P. D. , Lardy, H. , Myrbäck, K. , eds. ), 4, 285-300.
[Campos 1998] Campos, J.A.; Aledo, J.C.; del Castillo-Olivares, A.; del Valle, A.E.; de Castro, I.N.; Marquez, J. Involvement of essential cysteine and histidine residues in the activity of isolated glutaminase from tumour cells (1998), Biochim. Biophys. Acta, 1429, 275-283.
[Nelson 1992] Nelson, D.; Rumsey, W.L.; Erecinska, M. Glutamine catabolism by heart muscle. Properties of phosphate-activated glutaminase (1992), Biochem. J., 282, 559-564.
[Shapiro 1991] Shapiro, R.A.; Farrell, L.; Srinivasan, M.; Curthoys, N.P. Isolation, characterization, and in vitro expression of a cDNA that encodes the kidney isoenzyme of the mitochondrial glutaminase (1991), J. Biol. Chem., 266, 18792-18796.
[Newcomb 1998] Newcomb, R.; Pierce, A.R.; Kano, T.; Meng, W.; Bosque-Hamilton, P.; Taylor, L.; Curthoys, N.; Lo, E.H. Characterization of mitochondrial glutaminase and amino acids at prolonged times after experimental focal cerebral ischemia (1998), Brain Res., 813, 103-111.
[Swierczynski 1993] Swierczynski, J.; Bereznowski, Z.; Makarewicz, W. Phosphate-dependent glutaminase of rat skeletal muscle. Some properties and possible role in glutamine metabolism (1993), Biochim. Biophys. Acta, 1157, 55-62.
[Michalik 1992] Michalik, M.; Nelson, J.; Erecinska, M. Glutamate production in islets of Langerhans: properties of phosphate-activated glutaminase (1992), Metabolism, 41, 1319-1326.
[Shenoy 1996] Shenoy, V.; Roig, J.C.; Kubilis, P.; Neu, J. Characterization of glutaminase in the developing rat small intestine (1996), J. Nutr., 126, 1121S-1130S.
[Maity 1999] Maity, P.; Chakraborty, S.; Bhattacharya, P.; Sarkar, R. Isolation and purification of phosphate dependent glutaminase from sarcoma-180 tumor and its antineoplastic effects on murine model system (1999), J. Exp. Clin. Cancer Res., 18, 475-480.
[Segura 1995] Segura, J.A.; Aledo, J.C.; Gomez-Biedma, S.; Nunez de Castro, I. Tumor glutaminase purification (1995), Protein Expr. Purif., 7, 343-351.
[Chantawannakul 2003] Chantawannakul, P.; Yoshimune, K.; Shirakihara, Y.; Shiratori, A.; Wakayama, M.; Moriguchi, M. Crystallization and preliminary X-ray crystallographic studies of salt-tolerant glutaminase from Micrococcus luteus K-3 (2003), Acta Crystallogr. Sect. D, 59, 566-568.
[Sidel'nikova 2001] Sidel'nikova, L.I.; Evstigneeva, Z.G.; Solov'eva, N.A.; Shatilov, V.R. Characterization of glutaminase from Triticale (2001), Appl. Biochem. Microbiol., 37, 569-573.
[Huerta-Saquero 2004] Huerta-Saquero, A.; Calderon-Flores, A.; Diaz-Villasenor, A.; Du Pont, G.; Duran, S. Regulation of transcription and activity of Rhizobium etli glutaminase A (2004), Biochim. Biophys. Acta, 1673, 201-207.
[Olalla 2001] Olalla, L.; Aledo, J.C.; Bannenberg, G.; Marquez, J. The C-terminus of human glutaminase L mediates association with PDZ domain-containing proteins (2001), FEBS Lett., 488, 116-122.
[Klein 2002] Klein, M.; Kaltwasser, H.; Jahns, T. Isolation of a novel, phosphate-activated glutaminase from Bacillus pasteurii (2002), FEMS Microbiol. Lett., 206, 63-67.
[Castell 2004] Castell, L.; Vance, C.; Abbott, R.; Marquez, J.; Eggleton, P. Granule localization of glutaminase in human neutrophils and the consequence of glutamine utilization for neutrophil activity (2004), J. Biol. Chem., 279, 13305-13310.
[Bauer 2004] Bauer, J.A.; Bennett, E.M.; Begley, T.P.; Ealick, S.E. Three-dimensional structure of YaaE from Bacillus subtilis, a glutaminase implicated in pyridoxal-5'-phosphate biosynthesis (2004), J. Biol. Chem., 279, 2704-2711.
[Kenny 2003] Kenny, J.; Bao, Y.; Hamm, B.; Taylor, L.; Toth, A.; Wagers, B.; Curthoys, N.P. Bacterial expression, purification, and characterization of rat kidney-type mitochondrial glutaminase (2003), Protein Expr. Purif., 31, 140-148.
[Yoshimune 2006] Yoshimune, K.; Shirakihara, Y.; Shiratori, A.; Wakayama, M.; Chantawannakul, P.; Moriguchi, M. Crystal structure of a major fragment of the salt-tolerant glutaminase from Micrococcus luteus K-3 (2006), Biochem. Biophys. Res. Commun., 346, 1118-1124.
[Baglietto-Vargas 2004] Baglietto-Vargas, D.; Lopez-Tellez, J.F.; Moreno-Gonzalez, I.; Gutierrez, A.; Aledo, J.C. Segregation of two glutaminase isoforms in islets of Langerhans (2004), Biochem. J., 381, 483-487.
[Perez-Gomez 2005] Perez-Gomez, C.; Campos-Sandoval, J.A.; Alonso, F.J.; Segura, J.A.; Manzanares, E.; Ruiz-Sanchez, P.; Gonzalez, M.E.; Marquez, J.; Mates, J.M. Co-expression of glutaminase K and L isoenzymes in human tumour cells (2005), Biochem. J., 386, 535-542.
[Watford 2005] Watford, M.; Wu, G. Glutamine metabolism in uricotelic species: variation in skeletal muscle glutamine synthetase, glutaminase, glutamine levels and rates of protein synthesis (2005), Comp. Biochem. Physiol. B, 140B, 607-614.
[Sivakumar 2006] Sivakumar, K.; Sahu, M.K.; Manivel, P.R.; Kannan, L. Optimum conditions for L-glutaminase production by actinomycete strain isolated from estuarine fish, Chanos chanos (Forskal, 1775) (2006), Indian J. Exp. Biol., 44, 256-258.
[Buschdorf 2006] Buschdorf, J.P.; Li Chew, L.; Zhang, B.; Cao, Q.; Liang, F.Y.; Liou, Y.C.; Zhou, Y.T.; Low, B.C. Brain-specific BNIP-2-homology protein Caytaxin relocalises glutaminase to neurite terminals and reduces glutamate levels (2006), J. Cell Sci., 119, 3337-3350.
[Romero-Gomez 2004] Romero-Gomez, M.; Ramos-Guerrero, R.; Grande, L.; de Teran, L.C.; Corpas, R.; Camacho, I.; Bautista, J.D. Intestinal glutaminase activity is increased in liver cirrhosis and correlates with minimal hepatic encephalopathy (2004), J. Hepatol., 41, 49-54.
[Wakayama 2005] Wakayama, M.; Yamagata, T.; Kamemura, A.; Bootim, N.; Yano, S.; Tachiki, T.; Yoshimune, K.; Moriguchi, M. Characterization of salt-tolerant glutaminase from Stenotrophomonas maltophilia NYW-81 and its application in Japanese soy sauce fermentation (2005), J. Ind. Microbiol. Biotechnol., 32, 383-390.
[Masson 2006] Masson, J.; Darmon, M.; Conjard, A.; Chuhma, N.; Ropert, N.; Thoby-Brisson, M.; Foutz, A.S.; Parrot, S.; Miller, G.M.; Jorisch, R.; Polan, J.; Hamon, M.; Hen, R.; Rayport, S. Mice lacking brain/kidney phosphate-activated glutaminase have impaired glutamatergic synaptic transmission, altered breathing, disorganized goal-directed behavior and die shortly after birth (2006), J. Neurosci., 26, 4660-4671.
[Romero-Gomez 2005] Romero-Gomez, M. Role of phosphate-activated glutaminase in the pathogenesis of hepatic encephalopathy (2005), Metab. Brain Dis., 20, 319-325.
[Marquez 2006] Marquez, J.; de la Oliva, A.R.; Mates, J.M.; Segura, J.A.; Alonso, F.J. Glutaminase: a multifaceted protein not only involved in generating glutamate (2006), Neurochem. Int., 48, 465-471.
[Fisher 2007] Fisher, R.S. Co-localization of glutamic acid decarboxylase and phosphate-activated glutaminase in neurons of lateral reticular nucleus in feline thalamus (2007), Neurochem. Res., 32, 177-186.
[Montero 2007] Montero, F.; Baglietto-Vargas, D.; Moreno-Gonzalez, I.; Lopez-Tellez, J.F.; Cuesta-Munoz, A.L.; Gutierrez, A.; Aledo, J.C. Glutaminase activity is confined to the mantle of the islets of Langerhans (2007), Biochimie, 89, 1366-1371.
[Iyer 2008] Iyer, P.; Singhal, R.S. Production of glutaminase (E.C.3.2.1.5) from Zygosaccharomyces rouxii: statistical optimization using response surface methodology (2008), Biores. Technol., 99, 4300-4307.
[Yano 2006] Yano, S.; Kamemura, A.; Yoshimune, K.; Moriguchi, M.; Yamamoto, S.; Tachiki, T.; Wakayama, M. Analysis of essential amino acid residues for catalytic activity of glutaminase from Micrococcus luteus K-3 (2006), J. Biosci. Bioeng., 102, 362-364.
[Erdmann 2007] Erdmann, N.; Zhao, J.; Lopez, A.L.; Herek, S.; Curthoys, N.; Hexum, T.D.; Tsukamoto, T.; Ferraris, D.; Zheng, J. Glutamate production by HIV-1 infected human macrophage is blocked by the inhibition of glutaminase (2007), J. Neurochem., 102, 539-549.
[Tian 2008] Tian, C.; Erdmann, N.; Zhao, J.; Cao, Z.; Peng, H.; Zheng, J. HIV-infected macrophages mediate neuronal apoptosis through mitochondrial glutaminase (2008), J. Neurochem., 105, 994-1005.
[Bak 2008] Bak, L.K.; Zieminska, E.; Waagepetersen, H.S.; Schousboe, A.; Albrecht, J. Metabolism of [U-13C]glutamine and [U-13C]glutamate in isolated rat brain mitochondria suggests functional phosphate-activated glutaminase activity in matrix (2008), Neurochem. Res., 33, 273-278.
[Romero-Gomez 2006] Romero-Gomez, M.; Jover, M.; Diaz-Gomez, D.; de Teran, L.C.; Rodrigo, R.; Camacho, I.; Echevarria, M.; Felipo, V.; Bautista, J.D. Phosphate-activated glutaminase activity is enhanced in brain, intestine and kidneys of rats following portacaval anastomosis (2006), World J. Gastroenterol., 12, 2406-2411.
[Kaufmann 2008] Kaufmann, Y.; Todorova, V.K.; Luo, S.; Klimberg, V.S. Glutamine affects glutathione recycling enzymes in a DMBA-induced breast cancer model (2008), Nutr. Cancer, 60, 518-525.
[Brown 2008] Brown, G.; Singer, A.; Proudfoot, M.; Skarina, T.; Kim, Y.; Chang, C.; Dementieva, I.; Kuznetsova, E.; Gonzalez, C.F.; Joachimiak, A.; Savchenko, A.; Yakunin, A.F. Functional and structural characterization of four glutaminases from Escherichia coli and Bacillus subtilis (2008), Biochemistry, 47, 5724-5735.
[Erdmann 2009] Erdmann, N.; Tian, C.; Huang, Y.; Zhao, J.; Herek, S.; Curthoys, N.; Zheng, J. In vitro glutaminase regulation and mechanisms of glutamate generation in HIV-1-infected macrophage (2009), J. Neurochem., 109, 551-561.
[Pais 2008] Pais, T.F.; Figueiredo, C.; Peixoto, R.; Braz, M.H.; Chatterjee, S. Necrotic neurons enhance microglial neurotoxicity through induction of glutaminase by a MyD88-dependent pathway (2008), J. Neuroinflammation, 5, 43.
[Gao 2009] Gao, P.; Tchernyshyov, I.; Chang, T.C.; Lee, Y.S.; Kita, K.; Ochi, T.; Zeller, K.I.; De Marzo, A.M.; Van Eyk, J.E.; Mendell, J.T.; Dang, C.V. c-Myc suppression of miR-23a/b enhances mitochondrial glutaminase expression and glutamine metabolism (2009), Nature, 458, 762-765.
[Roberg 2010] Roberg, B.A.; Torgner, I.A.; Kvamme, E. Kinetics of a novel isoform of phosphate activated glutaminase (PAG) in SH-SY5Y neuroblastoma cells (2010), Neurochem. Res., 35, 875-880.
[Hu 2010] Hu, W.; Zhang, C.; Wu, R.; Sun, Y.; Levine, A.; Feng, Z. Glutaminase 2, a novel p53 target gene regulating energy metabolism and antioxidant function (2010), Proc. Natl. Acad. Sci. USA, 107, 7455-7460.
[Kita 2009] Kita, K.; Sato, M.; Suzuki, T.; Ochi, T. Structure-effect relationship in the down-regulation of glutaminase in cultured human cells by phenylarsenic compounds (2009), Toxicology, 258, 157-163.
[Prokop 2009] Prokop, M.; Czarnecka, J.; Milewska, M. Ngamma-alkyl derivatives of L-glutamine as inhibitors of glutamine-utilizing enzymes (2009), Z. Naturforsch. C, 64, 631-636.
[DeLaBarre 2011] DeLaBarre, B.; Gross, S.; Fang, C.; Gao, Y.; Jha, A.; Jiang, F.; Song J, J.; Wei, W.; Hurov, J.B. Full-length human glutaminase in complex with an allosteric inhibitor (2011), Biochemistry, 50, 10764-10770.
[List 2012] List, F.; Bocola, M.; Haeger, M.C.; Sterner, R. Constitutively active glutaminase variants provide insights into the activation mechanism of anthranilate synthase (2012), Biochemistry, 51, 2812-2818.
[Ito 2011] Ito, K.; Umitsuki, G.; Oguma, T.; Koyama, Y. Salt-tolerant and thermostable glutaminases of Cryptococcus species form a new glutaminase family (2011), Biosci. Biotechnol. Biochem., 75, 1317-1324.
[Hashizume 2011] Hashizume, R.; Maki, Y.; Mizutani, K.; Takahashi, N.; Matsubara, H.; Sugita, A.; Sato, K.; Yamaguchi, S.; Mikami, B. Crystal structures of protein glutaminase and its pro forms converted into enzyme-substrate complex (2011), J. Biol. Chem., 286, 38691-38702.
[Cassago 2012] Cassago, A.; Ferreira, A.P.; Ferreira, I.M.; Fornezari, C.; Gomes, E.R.; Greene, K.S.; Pereira, H.M.; Garratt, R.C.; Dias, S.M.; Ambrosio, A.L. Mitochondrial localization and structure-based phosphate activation mechanism of glutaminase C with implications for cancer metabolism (2012), Proc. Natl. Acad. Sci. USA, 109, 1092-1097.
[Thangavelu 2012] Thangavelu, K.; Pan, C.Q.; Karlberg, T.; Balaji, G.; Uttamchandani, M.; Suresh, V.; Schueler, H.; Low, B.C.; Sivaraman, J. Structural basis for the allosteric inhibitory mechanism of human kidney-type glutaminase (KGA) and its regulation by Raf-Mek-Erk signaling in cancer cell metabolism (2012), Proc. Natl. Acad. Sci. USA, 109, 7705-7710.
[Ito 2013] Ito, K.; Hanya, Y.; Koyama, Y. Purification and characterization of a glutaminase enzyme accounting for the majority of glutaminase activity in Aspergillus sojae under solid-state culture (2013), Appl. Microbiol. Biotechnol., 97, 8581-8590.
[Thomas 2013] Thomas, A.G.; Rojas, C.; Tanega, C.; Shen, M.; Simeonov, A.; Boxer, M.B.; Auld, D.S.; Ferraris, D.V.; Tsukamoto, T.; Slusher, B.S. Kinetic characterization of ebselen, chelerythrine and apomorphine as glutaminase inhibitors (2013), Biochem. Biophys. Res. Commun., 438, 243-248.
[Shukla 2012] Shukla, K.; Ferraris, D.V.; Thomas, A.G.; Stathis, M.; Duvall, B.; Delahanty, G.; Alt, J.; Rais, R.; Rojas, C.; Gao, P.; Xiang, Y.; Dang, C.V.; Slusher, B.S.; Tsukamoto, T. Design, synthesis, and pharmacological evaluation of bis-2-(5-phenylacetamido-1,2,4-thiadiazol-2-yl)ethyl sulfide (BPTES) analogs as glutaminase inhibitors (2012), J. Med. Chem., 55, 10551-10563.
[Lee 2014] Lee, Y.Z.; Yang, C.W.; Chang, H.Y.; Hsu, H.Y.; Chen, I.S.; Chang, H.S.; Lee, C.H.; Lee, J.C.; Kumar, C.R.; Qiu, Y.Q.; Chao, Y.S.; Lee, S.J. Discovery of selective inhibitors of glutaminase-2, which inhibit mTORC1, activate autophagy and inhibit proliferation in cancer cells (2014), Oncotarget, 5, 6087-6101.
[Ampuero 2012] Ampuero, J.; Ranchal, I.; Nunez, D.; Diaz-Herrero, M.d.e.l..M.; Maraver, M.; del Campo, J.A.; Rojas, A.; Camacho, I.; Figueruela, B.; Bautista, J.D.; Romero-Gomez, M. Metformin inhibits glutaminase activity and protects against hepatic encephalopathy (2012), PLoS ONE, 7, e49279.
[Thangavelu 2014] Thangavelu, K.; Chong, Q.Y.; Low, B.C.; Sivaraman, J. Structural basis for the active site inhibition mechanism of human kidney-type glutaminase (KGA) (2014), Sci. Rep., 4, 3827.
[Xie 2016] Xie, C.; Jin, J.; Bao, X.; Zhan, W.H.; Han, T.Y.; Gan, M.; Zhang, C.; Wang, J. Inhibition of mitochondrial glutaminase activity reverses acquired erlotinib resistance in non-small cell lung cancer (2016), Oncotarget, 7, 610-621 .
[Maggi 2015] Maggi, M.; Chiarelli, L.R.; Valentini, G.; Scotti, C. Engineering of Helicobacter pylori L-asparaginase characterization of two functionally distinct groups of mutants (2015), PLoS ONE, 10, e0117025 .
[Qiao 2019] Qiao, J.; Zhao, L.; Liu, L.; Qi, L. An L-glutaminase enzyme reactor based on porous bamboo sticks and its application in enzyme inhibitors screening (2019), Talanta, 205, 120126 .